MNXR165923: ferredoxin--nitrite reductase

Reaction: nitrite + 6 reduced [2Fe-2S]-[ferredoxin] = 6 oxidized [2Fe-2S]-[ferredoxin] + NH4(+) + 2 H2O
Not balanced or not checked.
Compounds:
- nitrite (MNXM107; chebi:16301), NO2, charge -1, SMILES O=N[O-]
- reduced [2Fe-2S]-[ferredoxin] (MNXM1089882; rheaG:10001)
- oxidized [2Fe-2S]-[ferredoxin] (MNXM1089881; rheaG:10000)
- NH4(+) (MNXM729302; chebi:28938), H4N, charge 1, SMILES [H][N+]([H])([H])[H]
- H2O (WATER; mnx:WATER), H2O, charge 0, SMILES [H]O[H]
EC numbers: 1.7.7.1 (ferredoxin--nitrite reductase)

The same reaction in each source database:
- Rhea 18041: 6 oxidized [2Fe-2S]-[ferredoxin] + NH4(+) + 2 H2O = nitrite + 6 reduced [2Fe-2S]-[ferredoxin] + 8 H(+)
